iWFL_1372: penicillin breakdown
Organism: Escherichia coli W
3 reactions and 4 genes.

1. 6 aminopenicillanic acid transport via outer membrane porin (6APAt1)
   6 Aminopenicillanic acid [extracellular space] ⇌ 6 Aminopenicillanic acid [periplasm]
   Genes: ariR or ydgJ or mak

2. Penicillin Amidase (PENAM), EC 3.5.1.11
   H2O + Penicillin G ⇌ 6 Aminopenicillanic acid + Phenylacetic acid  (periplasm)
   Genes: yehB

3. Penicillin transport via outer membrane porin (PENGt1)
   Penicillin G [extracellular space] ⇌ Penicillin G [periplasm]
   Genes: ariR or ydgJ or mak